Nucleotides
Rattus norvegicus, Comparative Toxicogenomics Database, MeSH D009711

Interactions in context:
- ITGB3 protein affects the reaction [Nucleotides results in increased phosphorylation of MAPK1 protein] (PMID 17620283)
- ITGB3 protein affects the reaction [Nucleotides results in increased phosphorylation of MAPK3 protein] (PMID 17620283)
- 1-Butanol inhibits the reaction [P2RY1 protein affects the reaction [Nucleotides results in increased phosphorylation of and results in increased activity of MAPK1 protein]] (PMID 17620283)
- bisindolylmaleimide I inhibits the reaction [P2RY1 protein affects the reaction [Nucleotides results in increased phosphorylation of and results in increased activity of MAPK1 protein]] (PMID 17620283)
- Nucleotides results in increased phosphorylation of and results in increased activity of MAPK1 protein (PMID 17620283)
- P2RY1 protein affects the reaction [Nucleotides results in increased phosphorylation of and results in increased activity of MAPK1 protein] (PMID 17620283)
- rottlerin inhibits the reaction [P2RY1 protein affects the reaction [Nucleotides results in increased phosphorylation of and results in increased activity of MAPK1 protein]] (PMID 17620283)
- 1-Butanol inhibits the reaction [P2RY1 protein affects the reaction [Nucleotides results in increased phosphorylation of and results in increased activity of MAPK3 protein]] (PMID 17620283)
- bisindolylmaleimide I inhibits the reaction [P2RY1 protein affects the reaction [Nucleotides results in increased phosphorylation of and results in increased activity of MAPK3 protein]] (PMID 17620283)
- Nucleotides results in increased phosphorylation of and results in increased activity of MAPK3 protein (PMID 17620283)
- P2RY1 protein affects the reaction [Nucleotides results in increased phosphorylation of and results in increased activity of MAPK3 protein] (PMID 17620283)
- rottlerin inhibits the reaction [P2RY1 protein affects the reaction [Nucleotides results in increased phosphorylation of and results in increased activity of MAPK3 protein]] (PMID 17620283)
- Nucleotides inhibits the reaction [Thioacetamide results in increased expression of TIMP1 protein] (PMID 11925456)
